EC 2.3.1.B45: heptaprenylglycerol processing acetyltransferase (BRENDA)

Linde, M.; Peterhoff, D.; Sterner, R.; Babinger, P. Identification and characterization of heptaprenylglyceryl phosphate processing enzymes in Bacillus subtilis (2016), J. Biol. Chem., 291, 14861-14870 .
Organisms: Bacillus subtilis, Bacillus subtilis 168
Reaction and mechanism: acetyl-CoA + heptaprenylglycerol = CoA + O-acetylheptaprenylglycerol ((1)) [Bacillus subtilis]; acetyl-CoA + O-acetylheptaprenylglycerol = CoA + O-1,2-diacetylheptaprenylglycerol ((2)) [Bacillus subtilis]
Substrates and products: acetyl-CoA + geranylgeranylglycerol -> CoA + O-acetylgeranylgeranylglycerol [Bacillus subtilis, Bacillus subtilis 168]; acetyl-CoA + heptaprenylglycerol -> CoA + O-acetylheptaprenylglycerol [Bacillus subtilis, Bacillus subtilis 168]; acetyl-CoA + O-acetylgeranylgeranylglycerol -> CoA + O-1,2-diacetylgeranylgeranylglycerol [Bacillus subtilis, Bacillus subtilis 168]; acetyl-CoA + O-acetylheptaprenylglycerol -> CoA + O-1,2-diacetylheptaprenylglycerol [Bacillus subtilis, Bacillus subtilis 168]
KM: 0.039 mM for geranylgeranylglycerol (pH 7.5, 40°C) [Bacillus subtilis]; 0.538 mM for acetyl-CoA (pH 7.5, 40°C) [Bacillus subtilis]
kcat: 0.48 s-1 for geranylgeranylglycerol (pH 7.5, 40°C) [Bacillus subtilis]; 0.67 s-1 for acetyl-CoA (pH 7.5, 40°C) [Bacillus subtilis]
kcat/KM: 1.25 mM-1 s-1 for geranylgeranylglycerol (pH 7.5, 40°C) [Bacillus subtilis]; 1.3 mM-1 s-1 for acetyl-CoA (pH 7.5, 40°C) [Bacillus subtilis]
Function: physiological function (In Bacillales, heptaprenylglyceryl phosphate is dephosphorylated and acetylated to become a part of the cellular membrane. YvoF is the acetyltransferase responsible for two subsequent acetylation steps of heptaprenylglycerol. Knockout strains lacking YvoF activity lack single acetylated O-acetylheptaprenylglycerol and double acetylated O-1,2-diacetylheptaprenylglycerol) [Bacillus subtilis]
Localisation: membrane (not an integral membrane protein) [Bacillus subtilis]
Names used: YvoF [Bacillus subtilis]